Hdc (MGI:MGI:96062)
GO-CAM causal activity model. Organism: Mus musculus.

Annotated activities:
- Hdc has histidine decarboxylase activity [mutant phenotype: PMID 11478947]
- Hdc acts causally upstream of or within histamine biosynthetic process [mutant phenotype: PMID 11478947]
- Hdc acts causally upstream of or within L-histidine catabolic process [mutant phenotype: PMID 11478947]